Organism: Corynebacterium glutamicum (strain ATCC 13032 / DSM 20300 / JCM 1318 / BCRC 11384 / CCUG 27702 / LMG 3730 / NBRC 12168 / NCIMB 10025 / NRRL B-2784 / 534)

Sub-pathway: N-acetyl-alpha-D-glucosamine 1-phosphate from alpha-D-glucosamine 6-phosphate (route II)
Step 2 of 2: Bifunctional protein GlmU, gene glmU (Cgl0943), UniProt Q8NRU8, EC 2.7.7.23, 2.3.1.157
  alpha-D-glucosamine 1-phosphate + acetyl-CoA = N-acetyl-alpha-D-glucosamine 1-phosphate + CoA + H(+) [RHEA:13725]
  N-acetyl-alpha-D-glucosamine 1-phosphate + UTP + H(+) = UDP-N-acetyl-alpha-D-glucosamine + diphosphate [RHEA:13509]
  Cofactors: Mg(2+)
  Location: Cytoplasm
  Function: Catalyzes the last two sequential reactions in the de novo biosynthetic pathway for UDP-N-acetylglucosamine (UDP-GlcNAc). The C-terminal domain catalyzes the transfer of acetyl group from acetyl coenzyme A to glucosamine-1-phosphate (GlcN-1-P) to produce N-acetylglucosamine-1-phosphate (GlcNAc-1-P), which is converted into UDP-GlcNAc by the transfer of uridine 5-monophosphate (from uridine 5-triphosphate), a reaction catalyzed by the N-terminal domain.
  Evidence for the pathway: by sequence model

Sub-pathway: UDP-N-acetyl-alpha-D-glucosamine from N-acetyl-alpha-D-glucosamine 1-phosphate
Step 1 of 1: Bifunctional protein GlmU, gene glmU (Cgl0943), UniProt Q8NRU8, EC 2.7.7.23, 2.3.1.157
  alpha-D-glucosamine 1-phosphate + acetyl-CoA = N-acetyl-alpha-D-glucosamine 1-phosphate + CoA + H(+) [RHEA:13725]
  N-acetyl-alpha-D-glucosamine 1-phosphate + UTP + H(+) = UDP-N-acetyl-alpha-D-glucosamine + diphosphate [RHEA:13509]
  Cofactors: Mg(2+)
  Location: Cytoplasm
  Evidence for the pathway: by sequence model

Pathway: UDP-N-acetyl-alpha-D-glucosamine biosynthesis (nucleotide-sugar biosynthesis) in Corynebacterium glutamicum (strain ATCC 13032 / DSM 20300 / JCM 1318 / BCRC 11384 / CCUG 27702 / LMG 3730 / NBRC 12168 / NCIMB 10025 / NRRL B-2784 / 534).
